# C8y-C8y:O1a+*-*+X:C8x+C8y-C8x+C8y
KEGG reaction class RC01384 (atom-type changes at the reaction centre, the different atoms and the matched atoms)

[Substrate-product pairs]
  6-Chlorobenzene-1,2,4-triol / 2,6-Dichlorohydroquinone

[Reactions]
  2,6-Dichlorohydroquinone + H2O <=> 6-Chlorobenzene-1,2,4-triol + Hydrochloric acid (R05445)

[Pathways]
  Chlorocyclohexane and chlorobenzene degradation (rn00361)
  Microbial metabolism in diverse environments (rn01120)
